Pathway figure: P53 signaling pathway interacts with chromatin-remodeling factors in response to DNA damage
Paper: Connecting Chromatin Modifying Factors to DNA Damage Response. Weiwei Lai, et al. Int J Mol Sci. 2013 Feb;14(2):2355-2369. PMC3587991, F1
Possible Homo sapiens genes, matched automatically to the figure's text: SIRT1, EP400, HDAC1, MTA1, BRCA1
Possible Mus musculus genes, matched automatically to the figure's text: Sirt1, Ep400, Hdac1, Mta1, Brca1

Caption: The p53 signaling pathway interacts with chromatin-remodeling factors in response to DNA damage. In response to DNA damage, Tip60 switches from an oligomer to a monomer, at which point it interacts with EP400. Glycogen synthase kinase-3 (GSK-3) is involved in the process of p53 activation by acetylation; in turn, activated p53 inhibits tumor suppressor BRCA1 (breast cancer type 1 susceptibility protein) and induces the p53 target gene PUMA, also known as p21. SIRT1 (sirtuin 1) inhibits the activity of Tip60 while MTA1 (metastasis-associated proteins 1)/HDAC1 (histone deacetylase 1) induces p53 activity.
